PELI2 (Homo sapiens): relations recorded in PhosphoSitePlus

PELI2 has its phosphorylation controlled by IRAK1 [PMID 17997719, 19264966].
PELI2 has its state changed by IRAK1 [PMID 12860405, 17997719, 19264966].